ER stress and activation of the UPR signaling pathways
Understanding the impact of ER stress on lung physiology. Zhiling Fu, et al. Front Cell Dev Biol. 2024;12(NA). PMC11688383, F1

ER stress and activation of the UPR signaling pathways. The UPR is triggered by ER stress sensors, namely IRE1, PERK, and ATF6 upon UPR target genes related dissociation of BiP. The activation of PERK through its dimerization and autophosphorylation suppresses the overall protein synthesis by eukaryotic translation initiation factor 2 subunit α (eIF2α) phosphorylation. PERK activation also increases the formation of the transcription factor ATF4 that regulates several components involved in amino acid transport and protein folding. IRE1α is activated following its dissociation from BiP and spontaneously undergoes homodimerization and autophosphorylation; the modified IRE1α induces splicing of the X-box binding protein 1 (XBP1) mRNA to generate sXBP1 that regulates several UPR target genes responsible for protein folding, lipid synthesis, and quality control of cellular proteins. The activated ATF6 is processed in the Golgi apparatus by site 1 protease (S1P) and site 2 protease (S2P) to release the cytosolic domain ATF6f that regulates some UPR target genes related to XBP1, protein folding, and quality control of cellular proteins

Text mining of the figure suggests these Homo sapiens genes: XBP1, ATF6, ATF4
